EC 1.8.1.9: thioredoxin-disulfide reductase (BRENDA) (part 6 of 22)

Substrates and products (continued):
- thioredoxin + NADP+ <=> thioredoxin disulfide + NADPH (substrate e.g. thioredoxin disulfide from phage T4); Escherichia coli [Berglund 1975]
- thioredoxin + NADP+ <=> thioredoxin disulfide + NADPH + H+; Bos taurus, Escherichia coli, Homo sapiens [Holmgren 1980, Berglund 1975, Arner 1995]
- thioredoxin + NADP+ <=> thioredoxin disulfide + NADPH + H+ (in presence of NADPH, coupled assay); Cereibacter sphaeroides, Cereibacter sphaeroides Y, Escherichia coli [Clement-Metral 1986, Lundstroem-Ljung 1995]
- thioredoxin + NADP+ => thioredoxin disulfide + NADPH; Escherichia coli, Escherichia coli 11, Allochromatium vinosum, Rattus norvegicus, Mus musculus, Bos taurus [Pigiet 1977, Gleason 1990, Johnson 1984, Luthman 1982, Grankvist 1982, Holmgren 1980, Moore 1964]
- thioredoxin + NADP+ => thioredoxin disulfide + NADPH + H+; Rattus norvegicus, Escherichia coli [Luthman 1982, Moore 1964]
- thioredoxin + NADP+ => thioredoxin disulfide + NADPH + H+ (i.e. DTNB); Escherichia coli, Escherichia coli 11, Allochromatium vinosum [Pigiet 1977, Johnson 1984]
- thioredoxin + NADP+ => thioredoxin disulfide + NADPH + H+ (in presence of NADPH, coupled assay); Escherichia coli, Escherichia coli 11 [Pigiet 1977]
- thioredoxin + tert-butyl-hydroperoxide -> ? (in presence of methylseleninate, coupled assay); Homo sapiens [Gromer 2002]
- thioredoxin 41 + NADP+ -> thioredoxin 41 disulfide + NADPH + H+; Entamoeba histolytica [Arias 2012]
- thioredoxin 8 + NADP+ -> thioredoxin 8 disulfide + NADPH + H+; Entamoeba histolytica [Arias 2012]
- thioredoxin C-2 + NADP+ <=> thioredoxin C-2 disulfide + NADPH + H+; Corynebacterium nephridii [McFarlan 1989]
- thioredoxin disulfide + insulin -> thioredoxin + insulin disulfide; Mus musculus, Escherichia coli [Volonte 2009, Negri 2010]
- thioredoxin disulfide + NADH + H+ -> thioredoxin + NAD+ (MtNTRC can use either NADPH or NADH as cofactors); Medicago truncatula [Alkhalfioui 2006]
- thioredoxin disulfide + NADH + H+ <=> thioredoxin + NAD+; Medicago truncatula [Alkhalfioui 2006]
- thioredoxin disulfide + NADPH + H+ -> ?; Schistosoma mansoni, Escherichia coli, Homo sapiens, Rattus norvegicus, Emiliania huxleyi [Angelucci 2008, Chew 2010, Araie 2008]
- thioredoxin disulfide + NADPH + H+ -> thioredoxin + NADP+; Drosophila melanogaster, Mus musculus, Caenorhabditis elegans, Homo sapiens, Rattus norvegicus, Lactiplantibacillus plantarum, Hordeum vulgare, Saccharolobus solfataricus, Acidithiobacillus ferrooxidans, Saccharomyces cerevisiae, Saccharomyces cerevisiae W303-1A, Haemonchus contortus, Escherichia coli, Arabidopsis thaliana [Eckenroth 2007a, Eckenroth 2007b, Hu 2007, Wang 2008, Chew 2008, Serrano 2007, Reyes 2008, Zhang 2008b, Kirkensgaard 2009, Conrad 2009, Arner 2009, Ruggiero 2009, Wang 2009, Volonte 2009, Rengby 2009, Holmgren 2010, Turanov 2010a, Stoner 2009, Carvalho 2011, Rigobello 2010, Turanov 2010b, Hudson 2010, Negri 2010, Jacquot 2009]
- thioredoxin disulfide + NADPH + H+ -> thioredoxin + NADP+ (C-terminal tetrapeptide sequences is Gly-Cys-Sec-Gly. Changing the C-terminal carboxylate of mTR3 to a carboxamide increases the activity of the enzyme. If the selenium content is normalized for both samples, the carboxamide mutant has nearly twice the activity as the semisynthetic wild-type carboxylate enzyme); Mus musculus [Eckenroth 2007b]
- thioredoxin disulfide + NADPH + H+ -> thioredoxin + NADP+ (MtNTRC can use either NADPH or NADH as cofactors); Medicago truncatula [Alkhalfioui 2006]
- thioredoxin disulfide + NADPH + H+ -> thioredoxin + NADP+ (ebselen is an excellent substrate for mammalian Trx system); Homo sapiens [Ren 2018]
- thioredoxin disulfide + NADPH + H+ -> thioredoxin + NADP+ (recombinant HvNTR1 and HvNTR2 exhibit virtually the same affinity toward HvTrxh1 and HvTrxh2, whereas HvNTR2 has slightly higher catalytic activity than HvNTR1 with both Trx h isoforms, and HvNTR1 has slightly higher catalytic activity toward HvTrxh1 than HvTrxh2); Hordeum vulgare [Shahpiri 2008]
- thioredoxin disulfide + NADPH + H+ -> thioredoxin + NADP+ (the active site of Escherichia coli thioredoxin reductase contains a CATC motif without any selenocysteine and it specifically reduces oxidized Escherichia coli thioredoxin); Escherichia coli [Ren 2018]
- thioredoxin disulfide + NADPH + H+ -> thioredoxin + NADP+ (the enzyme is specific for Methanosarcina acetivorans thioredoxin 7, no activity with Methanosarcina acetivorans thioredoxin 2 or Methanosarcina acetivorans thioredoxin 6); Methanosarcina acetivorans [McCarver 2014]
- thioredoxin disulfide + NADPH + H+ <=> thioredoxin + NADP+; Drosophila melanogaster [Huang 2008]
- thioredoxin disulfide + NADPH + H+ <=> thioredoxin + NADP+ (DmTrxR catalyzes the reversible transfer of reducing equivalents from NADPH to DmTrx-2); Drosophila melanogaster [Cheng 2007]
- thioredoxin disulfide + NADPH -> thioredoxin + NADP+; Aeropyrum pernix, Taenia crassiceps, Brevibacillus choshinensis, Thermoplasma acidophilum, Bos taurus, Leptospira interrogans serovar Copenhageni, Leptospira biflexa serovar Patoc, Leptospira interrogans serovar Copenhageni Fiocruz L1-130, Leptospira biflexa serovar Patoc ATCC 23582 [Jeon 2002, Rendon 2004, Tanaka 2004, Hernandez 2008, Sordillo 2007, Sasoni 2016]
- thioredoxin disulfide + NADPH -> thioredoxin + NADP+ (thioredoxin-1 from Anopheles gambiae or Plasmodium falciparum, thioredoxin-2 from Drosophila melanogaster); Anopheles gambiae [Bauer 2003a]
- thioredoxin disulfide 41 + NADPH + H+ -> thioredoxin 41 + NADP+; Entamoeba histolytica [Arias 2008]
- thioredoxin disulfide 8 + NADPH + H+ -> thioredoxin 8 + NADP+; Entamoeba histolytica [Arias 2008]
- thioredoxin disulfide h + NADH -> thioredoxin + NAD+; Triticum aestivum [Serrato 2002]
- thioredoxin disulfide h + NADPH -> thioredoxin + NADP+; Triticum aestivum [Serrato 2002]
- thioredoxin K36E + NADP+ <=> thioredoxin K36E disulfide + NADPH + H+; Escherichia coli [Gleason 1990]
- thioredoxin K36R + NADP+ <=> thioredoxin K36R disulfide + NADPH + H+; Escherichia coli [Gleason 1990]
- thioredoxin P34S + NADP+ <=> thioredoxin P34S disulfide + NADPH + H+; Escherichia coli [Gleason 1990]
- thioredoxin-1 disulfide + NADPH + H+ <=> thioredoxin-1 + NADP+; Drosophila melanogaster [Missirlis 2002]
- thioredoxin-1 disulfide + NADPH -> NADP+ + thioredoxin-1; Drosophila melanogaster [Missirlis 2002]
- thioredoxin-CAC + NADP+ <=> thioredoxin-CAC disulfide + NADPH + H+; Escherichia coli [Gleason 1990]
- thioredoxin-II + NADP+ <=> thioredoxin-II disulfide + NADPH + H+; Saccharomyces cerevisiae [Speranza 1973]
- thioredoxin-R + NADP+ <=> thioredoxin-R disulfide + NADPH + H+; Escherichia coli [Gleason 1990]
- tissue factor + NADPH + H+ <=> reduced tissue factor + NADP+; Homo sapiens [Wang 2013]

Cofactors:
- TrxR shows preference for NADPH over NADH; Thermococcus onnurineus [Jung 2020]
- no cofactor: NADH; Euglena gracilis [Tamaki 2015]
- no substrate: NADH; Babesia bovis [Regner 2014]
- purified YpdA can consume both NADPH and NADH. Cofactor binding activity by glycine 10, the first glycine residue in a putative Rossman fold domain (GxGxxG); Staphylococcus aureus [Mikheyeva 2019]
- 3-acetylpyridine adenine dinucleotide; Escherichia coli [Wang 1996]
- FAD; Escherichia coli, Homo sapiens, Daucus carota, Allochromatium vinosum, Rattus norvegicus, Arabidopsis thaliana, Triticum aestivum, Plasmodium falciparum, Drosophila melanogaster, Mus musculus, Mycobacterium leprae, Aeropyrum pernix, Deinococcus radiodurans, Schistosoma mansoni, Thermosynechococcus vestitus, Saccharomyces cerevisiae, Saccharolobus solfataricus, Acidithiobacillus ferrooxidans, Chlorella vulgaris, Haemonchus contortus, Hordeum vulgare, Deinococcus radiophilus, Hordeum vulgare subsp. vulgare [Pigiet 1977, Gleason 1990, Prongay 1989, Schallreuter 1988, Johnson 1987, O'Donnell 1985, Johnson 1984, Luthman 1982, Lik-Shing Tsang 1981, Berglund 1975, Larsson 1973, Moore 1964, Jacquot 1994, Oblong 1993, Wang 1996, Serrato 2002, Krnajski 2000, Liu 1997, Tamura 1996, Arner 1995, Zhong 2000, Gilberger 1997, Nordberg 1998, Sun 2001, Veine 1998]
- FAD; further papers [Gromer 2002, Van den Berg 2001, Missirlis 2002, Wang 1998, Gorlatov 1999, Jeon 2002, Obiero 2006, Andricopulo 2006, Gray 2007, Angelucci 2008, Sueoka 2009, Huang 2008, Conrad 2009, Zhang 2009, Ruggiero 2009, Wang 2009, Rengby 2009, Hondal 2011, Tibodeau 2009, Holmgren 2010, Turanov 2010a, Stoner 2009, Damdimopoulou 2009, Singh 2009, Wagner 2010]
- FAD; further papers [Sorrentino 2011, Machida 2009, Javvadi 2010, Vergara 2010, Carvalho 2011, Myers 2009, Prast-Nielsen 2010, Mandal 2010, Angelucci 2010, Lo 2009, Rigobello 2010, Turanov 2010b, Hudson 2010, Negri 2010, Jacquot 2009, Snider 2010, Oliveira 2010, Wulff 2011, Rackham 2011, Seo 2010, Kirkensgaard 2014]
- FAD (1 mol FAD is bound per mol subunit); Entamoeba histolytica [Arias 2012]
- FAD (1.88 mol of FAD per mol native enzyme); Thermotoga maritima [Yang 2010b]
- FAD (2 FAD per dimer); Escherichia coli, Spinacia oleracea, Cereibacter sphaeroides, Saccharomyces cerevisiae [Williams 1976, Florencio 1988, Clement-Metral 1986, Speranza 1973, Lennon 1996]
- FAD (absorption spectrum shows maxima at 380 and 460 nm); Babesia bovis [Regner 2014]
- FAD (contains 1.2 mol per mol of enzyme subunit); Taenia crassiceps [Rendon 2004]
- FAD (contains 6 FAD molecules); Rattus norvegicus [Cheng 2009]
- FAD (contains FAD); Anopheles gambiae [Bauer 2003a]
- FAD (contains one FAD molecule per subunit); Hordeum vulgare [Kirkensgaard 2009]
- FAD (flavoprotein); Methanosarcina acetivorans [McCarver 2014]
- FAD (noncovalently bound to HvNTR); Hordeum vulgare [Shahpiri 2008]
- FAD (one FAD molecule is incorporated in each subunit); Saccharomyces cerevisiae [Zhang 2009]
- FAD (required, bound); Staphylococcus aureus [Mikheyeva 2019]
- FAD (the flavin (FAD/FADH2) and disulfide/dithiol couples are very close in thermodynamic potentials); Thermoplasma acidophilum [Hamill 2008]
- FAD (wild-type and chimeric mutants partly from Salmonella typhimurium AhpF protein); Escherichia coli [Reynolds 2000]

References:
[Williams 1976] Williams, C.H. Flavin-containing dehydrogenases (1976), The Enzymes, 3rd Ed. (Boyer, P. D. , ed. ), 13, 89-173.
[Pigiet 1977] Pigiet, V.P.; Conley, R.R. Purification of thioredoxin, thioredoxin reductase, and glutathione reductase by affinity chromatography (1977), J. Biol. Chem., 252, 6367-6372.
[Gleason 1990] Gleason, F.K.; Lim, C.J.; Gerami-Nejad, M.; Fuchs, J.A. Characterization of Escherichia coli thioredoxins with altered active site residues (1990), Biochemistry, 29, 3701-3709.
[McFarlan 1989] McFarlan, S.C.; Hogenkamp, H.P.C.; Eccleston, E.D.; Howard, J.B.; Fuchs, J.A. Purification, characterization and revised amino acid sequence of a second thioredoxin from Corynebacterium nephridii [published erratum appears in Eur J Biochem 1989 Apr 1;180(3):603] (1989), Eur. J. Biochem., 179, 389-398.
[Prongay 1989] Prongay, A.J.; Engelke, D.R.; Williams, C.H. Characterization of two active site mutations of thioredoxin reductase from Escherichia coli [published erratum appears in J Biol Chem 1989 Jul 15;264(20):12113] (1989), J. Biol. Chem., 264, 2656-2664.
[Schallreuter 1988] Schallreuter, K.U.; Wood, J.M. The activity and purification of membrane-associated thioredoxin reductase from human metastatic melanotic melanoma (1988), Biochim. Biophys. Acta, 967, 103-109.
[Florencio 1988] Florencio, F.J.; Yee, B.C.; Johnson, T.C.; Buchanan, B. An NADP/thioredoxin system in leaves: purification and characterization of NADP-thioredoxin reductase and thioredoxin h from spinach (1988), Arch. Biochem. Biophys., 266, 496-507.
[Johnson 1987] Johnson, T.C.; Cao, R.Q.; Kung, J.E.; Buchanan, B.B. Thioredoxin and NADP-thioredoxin reductase from cultured carrot cells (1987), Planta, 171, 321-331.
[Clement-Metral 1986] Clement-Metral, J.D.; Höög, J.O.; Holmgren, A. Characterization of the thioredoxin system in the facultative phototroph Rhodobacter sphaeroides Y [published erratum appears in Eur J Biochem 1987 May 4;164(3):713] (1986), Eur. J. Biochem., 161, 119-126.
[O'Donnell 1985] O'Donnell, M.E.; Williams, C.H. Reaction of both active site thiols of reduced thioredoxin reductase with N-ethylmaleimide (1985), Biochemistry, 24, 7617-7621.
[Johnson 1984] Johnson, T.C.; Crawford, N.A.; Buchanan, B.B. Thioredoxin system of the photosynthetic anaerobe Chromatium vinosum (1984), J. Bacteriol., 158, 1061-1069.
[Luthman 1982] Luthman, M.; Holmgren, A. Rat liver thioredoxin and thioredoxin reductase: purification and characterization (1982), Biochemistry, 21, 6628-6633.
[Grankvist 1982] Grankvist, K.; Holmgren, A.; Luthman, M.; Täljedal, I.B. Thioredoxin and thioredoxin reductase in pancreatic islets may participate in diabetogenic free-radical production (1982), Biochem. Biophys. Res. Commun., 107, 1412-1418.
[Lik-Shing Tsang 1981] Lik-Shing Tsang, M.; Weatherbee, J.A. Thioredoxin, glutaredoxin, and thioredoxin reductase from cultured HeLa cells (1981), Proc. Natl. Acad. Sci. USA, 78, 7478-7482.
[Holmgren 1980] Holmgren, A.; Lyckeborg, C. Enzymatic reduction of alloxan by thioredoxin and NADPH-thioredoxin reductase (1980), Proc. Natl. Acad. Sci. USA, 77, 5149-5152.
[Berglund 1975] Berglund, O.; Holmgren, A. Thioredoxin reductase-mediated hydrogen transfer from Escherichia coli thioredoxin-(SH)2 to phage T4 thioredoxin-S2 (1975), J. Biol. Chem., 250, 2778-2782.
[Speranza 1973] Speranza, M.L.; Ronchi, S.; Minchiotti, L. Purification and characterization of yeast thioredoxin reductase (1973), Biochim. Biophys. Acta, 327, 274-281.
[Larsson 1973] Larsson, A. Thioredoxin reductase from rat liver (1973), Eur. J. Biochem., 35, 346-349.
[Moore 1964] Moore, E.C.; Reichard, P.; Thelander, L. Enzymatic synthesis of desoxyribonucleotides. V. Purification and properties of thioredoxin reductase from Escherichia coli B (1964), J. Biol. Chem., 239, 3445-3452.
[Jacquot 1994] Jacquot, J.P.; Rivera-Madrid, R.; Marinho, P.; Kollarova, M.; Le Marechal, P.; Miginiac-Maslow, M.; Meyer, Y. Arabidopsis thaliana NADPH thioredoxin reductase. cDNA characterization and expression of the recombinant protein in Escherichia coli (1994), J. Mol. Biol., 235, 1357-1363.
[Lennon 1996] Lennon, B.W.; Williams, C.H., Jr. Enzyme-monitored turnover of Escherichia coli thioredoxin reductase: insights for catalysis (1996), Biochemistry, 35, 4704-4712.
[Oblong 1993] Oblong, J.E.; Gasdaska, P.Y.; Sherrill, K.; Powis, G. Purification of human thioredoxin reductase: properties and characterization by absorption and circular dichroism spectroscopy (1993), Biochemistry, 32, 7271-7277.
[Wang 1996] Wang, P.F.; Veine, D.M.; Ahn, S.H.; Williams, C.H., Jr. A stable mixed disulfide between thioredoxin reductase and its substrate, thioredoxin: preparation and characterization (1996), Biochemistry, 35, 4812-4819.
[Serrato 2002] Serrato, A.J.; Perez-Ruiz, J.M.; Cejudo, F.J. Cloning of thioredoxin h reductase and characterization of the thioredoxin reductase-thioredoxin h system from wheat (2002), Biochem. J., 367, 491-497.
[Krnajski 2000] Krnajski, Z.; Gilberger, T.W.; Walter, R.D.; Muller, S. Intersubunit interactions in Plasmodium falciparum thioredoxin reductase (2000), J. Biol. Chem., 275, 40874-40878.
[Liu 1997] Liu, S.Y.; Stadtman, T. Heparin-binding properties of selenium-containing thioredoxin reductase from HeLa cells and human lung adenocarcinoma cells (1997), Proc. Natl. Acad. Sci. USA, 94, 6138-6141.
[Tamura 1996] Tamura, T.; Stadtman, T.C. A new selenoprotein from human lung adenocarcinoma cells: purification, properties, and thioredoxin reductase activity (1996), Proc. Natl. Acad. Sci. USA, 93, 1006-1011.
[Arner 1995] Arner, E.S.J.; Bjoernstedt, M.; Holmgren, A. 1-Chloro-2,4-dinitrobenzene is an irreversible inhibitor of human thioredoxin reductase. Loss of thioredoxin disulfide reductase activity is accompanied by a large increase in NADPH oxidase activity (1995), J. Biol. Chem., 270, 3479-3482.
[Zhong 2000] Zhong, L.; Holmgren, A. Essential role of selenium in the catalytic activities of mammalian thioredoxin reductase revealed by characterization of recombinant enzymes with selenocysteine mutations (2000), J. Biol. Chem., 275, 18121-18128.
[Gilberger 1997] Gilberger, T.W.; Walter, R.D.; Muller, S. Identification and characterization of the functional amino acids at the active site of the large thioredoxin reductase from Plasmodium falciparum (1997), J. Biol. Chem., 272, 29584-29589.
[Nordberg 1998] Nordberg, J.; Zhong, L.; Holmgren, A.; Arner, E.S.J. Mammalian thioredoxin reductase is irreversibly inhibited by dinitrohalobenzenes by alkylation of both the redox active selenocysteine and its neighboring cysteine residue (1998), J. Biol. Chem., 273, 10835-10842.
[Sun 2001] Sun, Q.A.; Zappacosta, F.; Factor, V.M.; Wirth, P.J.; Hatfield, D.L.; Gladyshev, V.N. Heterogeneity within animal thioredoxin reductases. Evidence for alternative first exon splicing (2001), J. Biol. Chem., 276, 3106-3114.
[Veine 1998] Veine, D.M.; Mulrooney, S.B.; Wang, P.F.; Williams, C.H., Jr. Formation and properties of mixed disulfides between thioredoxin reductase from Escherichia coli and thioredoxin: evidence that cysteine-138 functions to initiate dithiol-disulfide interchange and to accept the reducing equivalent from reduced flavin (1998), Protein Sci., 7, 1441-1450.
[Gromer 2002] Gromer, S.; Gross, J.H. Methylseleninate is a substrate rather than an inhibitor of mammalian thioredoxin reductase: implications for the antitumor effects of selenium (2002), J. Biol. Chem., 277, 9701-9706.
[Van den Berg 2001] Van den Berg, P.A.W.; Mulrooney, S.B.; Gobets, B.; van Stokkum, I.H.M.; van Hoek, A.; Williams, C.H., Jr.; Visser, A.J.W.G. Exploring the conformational equilibrium of E. coli thioredoxin reductase: characterization of two catalytically important states by ultrafast flavin fluorescence spectroscopy (2001), Protein Sci., 10, 2037-2049.
[Missirlis 2002] Missirlis, F.; Ulschmid, J.K.; Hirosawa-Takamori, M.; Gronke, S.; Schafer, U.; Becker, K.; Phillips, J.P.; Jackle, H. Mitochondrial and cytoplasmic thioredoxin reductase variants encoded by a single Drosophila gene are both essential for viability (2002), J. Biol. Chem., 277, 11521-11526.
[Reynolds 2000] Reynolds, C.M.; Poole, L.B. Attachment of the N-terminal domain of Salmonella typhimurium AhpF to Escherichia coli thioredoxin reductase confers AhpC reductase activity but does not affect thioredoxin reductase activity (2000), Biochemistry, 39, 8859-8869.
[Lundstroem-Ljung 1995] Lundstroem-Ljung, J.; Birnbach, U.; Rupp, K.; Soeling, H.D.; Holmgren, A. Two resident ER-proteins, CaBP1 and CaBP2, with thioredoxin domains, are substrates for thioredoxin reductase: comparison with protein disulfide isomerase (1995), FEBS Lett., 357, 305-308.
[Wang 1998] Wang, P.F.; Marcinkeviciene, J.; Williams, C.H., Jr.; Blanchard, J.S. Thioredoxin Reductase-Thioredoxin Fusion Enzyme from Mycobacterium leprae: Comparison with the Separately Expressed Thioredoxin Reductase (1998), Biochemistry, 37, 16378-16389.
[Gorlatov 1999] Gorlatov, S.N.; Stadtman, T.C. Human selenium-dependent thioredoxin reductase from HeLa cells: properties of forms with differing heparin affinities (1999), Arch. Biochem. Biophys., 369, 133-142.
[Jeon 2002] Jeon, S.J.; Ishikawa, K. Identification and characterization of thioredoxin and thioredoxin reductase from Aeropyrum pernix K1 (2002), Eur. J. Biochem., 269, 5423-5430.
[Bauer 2003a] Bauer, H.; Gromer, S.; Urbani, A.; Schnölzer, M.; Schirmer, R.H.; Müller, H.M. Thioredoxin reductase from the malaria mosquito Anopheles gambiae (2003), Eur. J. Biochem., 270, 4272-4281.
[Rendon 2004] Rendon, J.L.; del Arenal, I.P.; Guevara-Flores, A.; Uribe, A.; Plancarte, A.; Mendoza-Hernandez, G. Purification, characterization and kinetic properties of the multifunctional thioredoxin-glutathione reductase from Taenia crassiceps metacestode (cysticerci) (2004), Mol. Biochem. Parasitol., 133, 61-69.
[Tanaka 2004] Tanaka, R.; Kosugi, K.; Mizukami, M.; Ishibashi, M.; Tokunaga, H.; Tokunaga, M. Expression and purification of thioredoxin (TrxA) and thioredoxin reductase (TrxB) from Brevibacillus choshinensis (2004), Protein Expr. Purif., 37, 385-391.
[Obiero 2006] Obiero, J.; Bonderoff, S.A.; Goertzen, M.M.; Sanders, D.A. Expression, purification, crystallization and preliminary X-ray crystallographic studies of Deinococcus radiodurans thioredoxin reductase (2006), Acta Crystallogr. Sect. F, 62, 757-760.
[Andricopulo 2006] Andricopulo, A.D.; Akoachere, M.B.; Krogh, R.; Nickel, C.; McLeish, M.J.; Kenyon, G.L.; Arscott, L.D.; Williams, C.H.; Davioud-Charvet, E.; Becker, K. Specific inhibitors of Plasmodium falciparum thioredoxin reductase as potential antimalarial agents (2006), Bioorg. Med. Chem. Lett., 16, 2283-2292.
[Gray 2007] Gray, J.P.; Heck, D.E.; Mishin, V.; Smith, P.J.; Hong, J.Y.; Thiruchelvam, M.; Cory-Slechta, D.A.; Laskin, D.L.; Laskin, J.D. Paraquat increases cyanide-insensitive respiration in murine lung epithelial cells by activating an NAD(P)H: paraquat oxidoreductase: Identification of the enzyme as thioredoxin reductase (2007), J. Biol. Chem., 282, 7939-7949.
[Alkhalfioui 2006] Alkhalfioui, F.; Renard, M.; Montrichard, F. Unique properties of NADP-thioredoxin reductase C in legumes (2006), J. Exp. Bot., 58, 969-978.
[Eckenroth 2007a] Eckenroth, B.E.; Rould, M.A.; Hondal, R.J.; Everse, S.J. Structural and biochemical studies reveal differences in the catalytic mechanisms of mammalian and Drosophila melanogaster thioredoxin reductases (2007), Biochemistry, 46, 4694-4705.
[Cheng 2007] Cheng, Z.; Arscott, L.D.; Ballou, D.P.; Williams, C.H. The relationship of the redox potentials of thioredoxin and thioredoxin reductase from Drosophila melanogaster to the enzymatic mechanism: reduced thioredoxin is the reductant of glutathione in Drosophila (2007), Biochemistry, 46, 7875-7885.
[Eckenroth 2007b] Eckenroth, B.E.; Lacey, B.M.; Lothrop, A.P.; Harris, K.M.; Hondal, R.J. Investigation of the C-terminal redox center of high-Mr thioredoxin reductase by protein engineering and semisynthesis (2007), Biochemistry, 46, 9472-9483.
[Hernandez 2008] Hernandez, H.H.; Jaquez, O.A.; Hamill, M.J.; Elliott, S.J.; Drennan, C.L. Thioredoxin Reductase from Thermoplasma acidophilum: A New Twist on Redox Regulation (2008), Biochemistry, 47, 9728-9737.
[Hamill 2008] Hamill, M.J.; Chobot, S.E.; Hernandez, H.H.; Drennan, C.L.; Elliott, S.J. Direct electrochemical analyses of a thermophilic thioredoxin reductase: interplay between conformational change and redox chemistry (2008), Biochemistry, 47, 9738-9746.
[Hu 2007] Hu, Y.; Urig, S.; Koncarevic, S.; Wu, X.; Fischer, M.; Rahlfs, S.; Mersch-Sundermann, V.; Becker, K. Glutathione- and thioredoxin-related enzymes are modulated by sulfur-containing chemopreventive agents (2007), Biol. Chem., 388, 1069-1081.
[Wang 2008] Wang, X.; Zhang, J.; Xu, T. Thioredoxin reductase inactivation as a pivotal mechanism of ifosfamide in cancer therapy (2008), Eur. J. Pharmacol., 579, 66-73.
[Chew 2008] Chew, E.H.; Lu, J.; Bradshaw, T.D.; Holmgren, A. Thioredoxin reductase inhibition by antitumor quinols: a quinol pharmacophore effect correlating to antiproliferative activity (2008), FASEB J., 22, 2072-2083.
[Arias 2008] Arias, D.G.; Carranza, P.G.; Lujan, H.D.; Iglesias, A.A.; Guerrero, S.A. Immunolocalization and enzymatic functional characterization of the thioredoxin system in Entamoeba histolytica (2008), Free Radic. Biol. Med., 45, 32-39.
[Sordillo 2007] Sordillo, L.M.; OBoyle, N.; Gandy, J.C.; Corl, C.M.; Hamilton, E. Shifts in thioredoxin reductase activity and oxidant status in mononuclear cells obtained from transition dairy cattle (2007), J. Dairy Sci., 90, 1186-1192.
[Serrano 2007] Serrano, L.M.; Molenaar, D.; Wels, M.; Teusink, B.; Bron, P.A.; de Vos, W.M.; Smid, E.J. Thioredoxin reductase is a key factor in the oxidative stress response of Lactobacillus plantarum WCFS1 (2007), Microb. Cell Fact., 6, 29.
[Reyes 2008] Reyes, D.Y.; Zuber, P. Activation of transcription initiation by Spx: formation of transcription complex and identification of a Cis-acting element required for transcriptional activation (2008), Mol. Microbiol., 69, 765-779.
[Shahpiri 2008] Shahpiri, A.; Svensson, B.; Finnie, C. The NADPH-dependent thioredoxin reductase/thioredoxin system in germinating barley seeds: gene expression, protein profiles, and interactions between isoforms of thioredoxin h and thioredoxin reductase (2008), Plant Physiol., 146, 789-799.
[Angelucci 2008] Angelucci, F.; Miele, A.E.; Boumis, G.; Dimastrogiovanni, D.; Brunori, M.; Bellelli, A. Glutathione reductase and thioredoxin reductase at the crossroad: the structure of Schistosoma mansoni thioredoxin glutathione reductase (2008), Proteins, 72, 936-945.
[Zhang 2008b] Zhang, J.; Wang, H.; Peng, D.; Taylor, E.W. Further insight into the impact of sodium selenite on selenoenzymes: high-dose selenite enhances hepatic thioredoxin reductase 1 activity as a consequence of liver injury (2008), Toxicol. Lett., 176, 223-229.
[Kirkensgaard 2009] Kirkensgaard, K.G.; Haegglund, P.; Finnie, C.; Svensson, B.; Henriksen, A. Structure of Hordeum vulgare NADPH-dependent thioredoxin reductase 2. Unwinding the reaction mechanism (2009), Acta Crystallogr. Sect. D, 65, 932-941.
[Sueoka 2009] Sueoka, K.; Yamazaki, T.; Hiyama, T.; Nakamoto, H. The NADPH thioredoxin reductase C functions as an electron donor to 2-Cys peroxiredoxin in a thermophilic cyanobacterium Thermosynechococcus elongatus BP-1 (2009), Biochem. Biophys. Res. Commun., 380, 520-524.
[Huang 2008] Huang, H.H.; Arscott, L.D.; Ballou, D.P.; Williams, C.H. Function of Glu-469 in the acid-base catalysis of thioredoxin reductase from Drosophila melanogaster (2008), Biochemistry, 47, 12769-12776.
[Conrad 2009] Conrad, M. Transgenic mouse models for the vital selenoenzymes cytosolic thioredoxin reductase, mitochondrial thioredoxin reductase and glutathione peroxidase 4 (2009), Biochim. Biophys. Acta, 1790, 1575-1585.
[Arner 2009] Arner, E.S. Focus on mammalian thioredoxin reductases--important selenoproteins with versatile functions (2009), Biochim. Biophys. Acta, 1790, 495-526.
[Zhang 2009] Zhang, Z.; Bao, R.; Zhang, Y.; Yu, J.; Zhou, C.Z.; Chen, Y. Crystal structure of Saccharomyces cerevisiae cytoplasmic thioredoxin reductase Trr1 reveals the structural basis for species-specific recognition of thioredoxin (2009), Biochim. Biophys. Acta, 1794, 124-128.
[Ruggiero 2009] Ruggiero, A.; Masullo, M.; Ruocco, M.R.; Grimaldi, P.; Lanzotti, M.A.; Arcari, P.; Zagari, A.; Vitagliano, L. Structure and stability of a thioredoxin reductase from Sulfolobus solfataricus: a thermostable protein with two functions (2009), Biochim. Biophys. Acta, 1794, 554-562.
[Wang 2009] Wang, Y.; Zhang, X.; Liu, Q.; Ai, C.; Mo, H.; Zeng, J. Expression, purification and molecular structure modeling of thioredoxin (Trx) and thioredoxin reductase (TrxR) from Acidithiobacillus ferrooxidans (2009), Curr. Microbiol., 59, 35-41.
[Volonte 2009] Volonte, D.; Galbiati, F. Inhibition of thioredoxin reductase 1 by caveolin 1 promotes stress-induced premature senescence (2009), EMBO Rep., 10, 1334-1340.
[Rengby 2009] Rengby, O.; Cheng, Q.; Vahter, M.; Joernvall, H.; Arner, E.S. Highly active dimeric and low-activity tetrameric forms of selenium-containing rat thioredoxin reductase 1 (2009), Free Radic. Biol. Med., 46, 893-904.
[Chew 2010] Chew, E.H.; Nagle, A.A.; Zhang, Y.; Scarmagnani, S.; Palaniappan, P.; Bradshaw, T.D.; Holmgren, A.; Westwell, A.D. Cinnamaldehydes inhibit thioredoxin reductase and induce Nrf2: potential candidates for cancer therapy and chemoprevention (2010), Free Radic. Biol. Med., 48, 98-111.
[Araie 2008] Araie, H.; Suzuki, I.; Shiraiwa, Y. Identification and characterization of a selenoprotein, thioredoxin reductase, in a unicellular marine haptophyte alga, Emiliania huxleyi (2008), J. Biol. Chem., 283, 35329-35336.
[Cheng 2009] Cheng, Q.; Sandalova, T.; Lindqvist, Y.; Arner, E.S. Crystal structure and catalysis of the selenoprotein thioredoxin reductase 1 (2009), J. Biol. Chem., 284, 3998-4008.
[Hondal 2011] Hondal, R.J.; Ruggles, E.L. Differing views of the role of selenium in thioredoxin reductase (2011), Amino Acids, 41, 73-89.
[Tibodeau 2009] Tibodeau, J.; Benson, L.; Isham, C.; Owen, W.; Bible, K. The anticancer agent chaetocin is a competitive substrate and inhibitor of thioredoxin reductase (2009), Antioxid. Redox Signal., 11, 1097-1106.
[Holmgren 2010] Holmgren, A.; Lu, J. Thioredoxin and thioredoxin reductase: current research with special reference to human disease (2010), Biochem. Biophys. Res. Commun., 396, 120-124.
[Turanov 2010a] Turanov, A.A.; Kehr, S.; Marino, S.M.; Yoo, M.H.; Carlson, B.A.; Hatfield, D.L.; Gladyshev, V.N. Mammalian thioredoxin reductase 1: roles in redox homoeostasis and characterization of cellular targets (2010), Biochem. J., 430, 285-293.
[Stoner 2009] Stoner, C.S.; Pearson, G.D.; Koc, A.; Merwin, J.R.; Lopez, N.I.; Merrill, G.F. Effect of thioredoxin deletion and p53 cysteine replacement on human p53 activity in wild-type and thioredoxin reductase null yeast (2009), Biochemistry, 48, 9156-9169.
[Damdimopoulou 2009] Damdimopoulou, P.E.; Miranda-Vizuete, A.; Arner, E.S.; Gustafsson, J.A.; Damdimopoulos, A.E. The human thioredoxin reductase-1 splice variant TXNRD1_v3 is an atypical inducer of cytoplasmic filaments and cell membrane filopodia (2009), Biochim. Biophys. Acta, 1793, 1588-1596.
[Singh 2009] Singh, D.V.; Misra, K. Curcuminoids as inhibitors of thioredoxin reductase: a receptor based pharmacophore study with distance mapping of the active site (2009), Bioinformation, 4, 187-192.
[Wagner 2010] Wagner, C.; Sudati, J.H.; Nogueira, C.W.; Rocha, J.B. In vivo and in vitro inhibition of mice thioredoxin reductase by methylmercury (2010), Biometals, 23, 1171-1177.
[Sorrentino 2011] Sorrentino, F.; Karioti, A.; Gratteri, P.; Rigobello, M.P.; Scutari, G.; Messori, L.; Bindoli, A.; Chioccioli, M.; Gabbiani, C.; Bergonzi, M.C.; Bilia, A.R. Hypericins and thioredoxin reductase: Biochemical and docking studies disclose the molecular basis for effective inhibition by naphthodianthrones (2011), Bioorg. Med. Chem., 19, 631-641.
[Machida 2009] Machida, T.; Kato, E.; Ishibashi, A.; Sato, J.; Kawasaki, S.; Niimura, Y.; Honjoh, K.; Miyamoto, T. Expression pattern of a chloroplast NADPH-dependent thioredoxin reductase in Chlorella vulgaris during hardening and its interaction with 2-Cys peroxiredoxin (2009), Biosci. Biotechnol. Biochem., 73, 695-701.
[Javvadi 2010] Javvadi, P.; Hertan, L.; Kosoff, R.; Datta, T.; Kolev, J.; Mick, R.; Tuttle, S.W.; Koumenis, C. Thioredoxin reductase-1 mediates curcumin-induced radiosensitization of squamous carcinoma cells (2010), Cancer Res., 70, 1941-1950.
[Vergara 2010] Vergara, E.; Casini, A.; Sorrentino, F.; Zava, O.; Cerrada, E.; Rigobello, M.P.; Bindoli, A.; Laguna, M.; Dyson, P.J. Anticancer therapeutics that target selenoenzymes: synthesis, characterization, in vitro cytotoxicity, and thioredoxin reductase inhibition of a series of gold(I) complexes containing hydrophilic phosphine ligands (2010), ChemMedChem, 5, 96-102.
[Carvalho 2011] Carvalho, C.M.; Lu, J.; Zhang, X.; Arner, E.S.; Holmgren, A. Effects of selenite and chelating agents on mammalian thioredoxin reductase inhibited by mercury: implications for treatment of mercury poisoning (2011), FASEB J., 25, 370-381.
[Myers 2009] Myers, J.M.; Myers, C.R. The effects of hexavalent chromium on thioredoxin reductase and peroxiredoxins in human bronchial epithelial cells (2009), Free Radic. Biol. Med., 47, 1477-1485.
[Prast-Nielsen 2010] Prast-Nielsen, S.; Cebula, M.; Pader, I.; Arner, E.S. Noble metal targeting of thioredoxin reductase--covalent complexes with thioredoxin and thioredoxin-related protein of 14 kDa triggered by cisplatin (2010), Free Radic. Biol. Med., 49, 1765-1778.
[Mandal 2010] Mandal, P.K.; Seiler, A.; Perisic, T.; Koelle, P.; Banjac Canak, A.; Foerster, H.; Weiss, N.; Kremmer, E.; Lieberman, M.W.; Bannai, S.; Kuhlencordt, P.; Sato, H.; Bornkamm, G.W.; Conrad, M. System x(c)- and thioredoxin reductase 1 cooperatively rescue glutathione deficiency (2010), J. Biol. Chem., 285, 22244-22253.
[Angelucci 2010] Angelucci, F.; Dimastrogiovanni, D.; Boumis, G.; Brunori, M.; Miele, A.E.; Saccoccia, F.; Bellelli, A. Mapping the catalytic cycle of Schistosoma mansoni thioredoxin glutathione reductase by X-ray crystallography (2010), J. Biol. Chem., 285, 32557-32567.
[Lo 2009] Lo, Y.C.; Ko, T.P.; Su, W.C.; Su, T.L.; Wang, A.H. Terpyridine-platinum(II) complexes are effective inhibitors of mammalian topoisomerases and human thioredoxin reductase 1 (2009), J. Inorg. Biochem., 103, 1082-1092.
[Rigobello 2010] Rigobello, M.P.; Bindoli, A. Mitochondrial thioredoxin reductase purification, inhibitor studies, and role in cell signaling (2010), Methods Enzymol., 474, 109-122.
[Turanov 2010b] Turanov, A.A.; Hatfield, D.L.; Gladyshev, V.N. Characterization of protein targets of mammalian thioredoxin reductases (2010), Methods Enzymol., 474, 245-254.
[Hudson 2010] Hudson, A.L.; Sotirchos, I.M.; Davey, M.W. Substrate specificity of the mitochondrial thioredoxin reductase of the parasitic nematode Haemonchus contortus (2010), Parasitol. Res., 107, 487-493.
[Negri 2010] Negri, A.; Rodriguez-Larrea, D.; Marco, E.; Jimenez-Ruiz, A.; Sanchez-Ruiz, J.; Gago, F. Protein-protein interactions at an enzyme-substrate interface: Characterization of transient reaction intermediates throughout a full catalytic cycle of Escherichia coli thioredoxin reductase (2010), Proteins Struct. Funct. Bioinform., 78, 36-51.
[Jacquot 2009] Jacquot, J.P.; Eklund, H.; Rouhier, N.; Schuermann, P. Structural and evolutionary aspects of thioredoxin reductases in photosynthetic organisms (2009), Trends Plant Sci., 14, 336-343.
[Snider 2010] Snider, G.; Grout, L.; Ruggles, E.L.; Hondal, R.J. Methaneseleninic acid is a substrate for truncated mammalian thioredoxin reductase: implications for the catalytic mechanism and redox signaling (2010), Biochemistry, 49, 10329-10338.
[Oliveira 2010] Oliveira, M.A.; Discola, K.F.; Alves, S.V.; Medrano, F.J.; Guimaraes, B.G.; Netto, L.E. Insights into the specificity of thioredoxin reductase-thioredoxin interactions. A structural and functional investigation of the yeast thioredoxin system (2010), Biochemistry, 49, 3317-3326.
[Wulff 2011] Wulff, R.P.; Lundqvist, J.; Rutsdottir, G.; Hansson, A.; Stenbaek, A.; Elmlund, D.; Elmlund, H.; Jensen, P.E.; Hansson, M. The activity of barley NADPH-dependent thioredoxin reductase C is independent of the oligomeric state of the protein: tetrameric structure determined by cryo-electron microscopy (2011), Biochemistry, 50, 3713-3723.
[Arias 2012] Arias, D.G.; Regner, E.L.; Iglesias, A.A.; Guerrero, S.A. Entamoeba histolytica thioredoxin reductase: molecular and functional characterization of its atypical properties (2012), Biochim. Biophys. Acta, 1820, 1859-1866.
[Rackham 2011] Rackham, O.; Shearwood, A.M.; Thyer, R.; McNamara, E.; Davies, S.M.; Callus, B.A.; Miranda-Vizuete, A.; Berners-Price, S.J.; Cheng, Q.; Arner, E.S.; Filipovska, A. Substrate and inhibitor specificities differ between human cytosolic and mitochondrial thioredoxin reductases: Implications for development of specific inhibitors (2011), Free Radic. Biol. Med., 50, 689-699.
[Yang 2010b] Yang, X.; Ma, K. Characterization of a thioredoxin-thioredoxin reductase system from the hyperthermophilic bacterium Thermotoga maritima (2010), J. Bacteriol., 192, 1370-1376.
[Seo 2010] Seo, H.J.; Lee, Y.N. Characterization of Deinococcus radiophilus thioredoxin reductase active with both NADH and NADPH (2010), J. Microbiol., 48, 637-643.
[McCarver 2014] McCarver, A.C.; Lessner, D.J. Molecular characterization of the thioredoxin system from Methanosarcina acetivorans (2014), FEBS J., 281, 4598-7611.
[Regner 2014] Regner, E.L.; Thompson, C.S.; Iglesias, A.A.; Guerrero, S.A.; Arias, D.G. Biochemical characterization of thioredoxin reductase from Babesia bovis (2014), Biochimie, 99, 44-53 .
[Sasoni 2016] Sasoni, N.; Iglesias, A.A.; Guerrero, S.A.; Arias, D.G. Functional thioredoxin reductase from pathogenic and free-living Leptospira spp. (2016), Free Radic. Biol. Med., 97, 1-13 .
[Wang 2013] Wang, P.; Wu, Y.; Li, X.; Ma, X.; Zhong, L. Thioredoxin and thioredoxin reductase control tissue factor activity by thiol redox-dependent mechanism (2013), J. Biol. Chem., 288, 3346-3358 .
[Tamaki 2015] Tamaki, S.; Maruta, T.; Sawa, Y.; Shigeoka, S.; Ishikawa, T. Biochemical and physiological analyses of NADPH-dependent thioredoxin reductase isozymes in Euglena gracilis (2015), Plant Sci., 236, 29-36 .
[Kirkensgaard 2014] Kirkensgaard, K.; Hagglund, P.; Shahpiri, A.; Finnie, C.; Henriksen, A.; Svensson, B. A novel twist on molecular interactions between thioredoxin and nicotinamide adenine dinucleotide phosphate-dependent thioredoxin reductase (2014), Proteins, 82, 607-619 .
[Jung 2020] Jung, H.-C.; Lim , J.K.; Yang, T.-J.; Kang, S.G.; Lee, H.S. Direct electron transfer between the frhAGB-encoded hydrogenase and thioredoxin reductase in the nonmethanogenic archaeon Thermococcus onnurineus NA1 (2020), Appl. Environ. Microbiol., 86, e02630-19 .
[Ren 2018] Ren, X.; Zou, L.; Lu, J.; Holmgren, A. Selenocysteine in mammalian thioredoxin reductase and application of ebselen as a therapeutic (2018), Free Radic. Biol. Med., 127, 238-247 .
[Mikheyeva 2019] Mikheyeva, I.; Thomas, J.; Kolar, S.; Corvaglia, A.; Gaia, N.; Leo, S.; Francois, P.; Liu, G.; Rawat, M.; Cheung, A. YpdA, a putative bacillithiol disulfide reductase, contributes to cellular redox homeostasis and virulence in Staphylococcus aureus (2019), Mol. Microbiol., 111, 1039-1056 .